MNXR104504: Serine-pyruvate aminotransferase

Reaction: L-alanine (MNXM1105732) + 3-hydroxypyruvate (MNXM392) = pyruvate (MNXM23) + L-serine (MNXM737787)
Mass and charge balanced.
Compounds:
- L-alanine (MNXM1105732; chebi:57972), C3H7NO2, charge 0, SMILES C[C@H]([NH3+])C(=O)[O-]
- 3-hydroxypyruvate (MNXM392; chebi:17180), C3H3O4, charge -1, SMILES O=C([O-])C(=O)CO
- pyruvate (MNXM23; chebi:15361), C3H3O3, charge -1, SMILES CC(=O)C(=O)[O-]
- L-serine (MNXM737787; chebi:33384), C3H7NO3, charge 0, SMILES [NH3+][C@@H](CO)C(=O)[O-]
EC numbers: 2.6.1.51 (serine--pyruvate transaminase)

The same reaction in each source database:
- BiGG SPTc (Serine-pyruvate aminotransferase): L-Alanine + Hydroxypyruvate = Pyruvate + L-Serine
- BiGG SPTix (Serine-pyruvate aminotransferase (irreversible), peroxisomal): L-Alanine + Hydroxypyruvate = Pyruvate + L-Serine
- KEGG R00585 (L-serine:pyruvate aminotransferase): L-Serine + Pyruvate <=> Hydroxypyruvate + L-Alanine
- MetaCyc SERINE--PYRUVATE-AMINOTRANSFERASE-RXN: pyruvate + L-serine <=> L-alanine + 3-hydroxypyruvate
- Rhea 22852: L-serine + pyruvate = 3-hydroxypyruvate + L-alanine
- SABIO-RK 985: Pyruvate + L-Serine = L-Alanine + 3-Hydroxypyruvate
- ModelSEED rxn00422 (L-Serine:pyruvate aminotransferase; L-serine:pyruvate aminotransferase; R00585; SPT; Serine--pyruvate aminotransferase; hydroxypyruvate:L-alanine transaminase; serine-pyruvate aminotransferase,; serine-pyruvate transaminase): Pyruvate + L-Serine = L-Alanine + Hydroxypyruvate
- ModelSEED rxn27104 (serine-pyruvate transaminase; L-Serine:pyruvate aminotransferase; L-serine:pyruvate aminotransferase; SERINE--PYRUVATE-AMINOTRANSFERASE-RXN.m; SPT; Serine--pyruvate aminotransferase; hydroxypyruvate:L-alanine transaminase; serine-pyruvate aminotransferase,): Pyruvate + L-Serine = L-Alanine + Hydroxypyruvate
- ModelSEED rxn28984 (SERINE--PYRUVATE-AMINOTRANSFERASE-RXN.x; L-Serine:pyruvate aminotransferase; L-serine:pyruvate aminotransferase; SPT; Serine--pyruvate aminotransferase; hydroxypyruvate:L-alanine transaminase; serine-pyruvate aminotransferase,; serine-pyruvate transaminase): Pyruvate + L-Serine = L-Alanine + Hydroxypyruvate
- ModelSEED rxn33642 (Serine--pyruvate aminotransferase; L-Serine:pyruvate aminotransferase; L-serine:pyruvate aminotransferase; SPT; hydroxypyruvate:L-alanine transaminase; rxn1531_p; serine-pyruvate aminotransferase,; serine-pyruvate transaminase): Pyruvate + L-Serine = L-Alanine + Hydroxypyruvate
- VMH SPTc: Pyruvate + L-serine => L-alanine + 3-hydroxypyruvate
- VMH SPTix: Pyruvate + L-serine => L-alanine + 3-hydroxypyruvate
- VMH r0160: Pyruvate + L-serine => L-alanine + 3-hydroxypyruvate
